Kinetic measurements of one enzymatic reaction
Bos taurus: monophenol monooxygenase (EC 1.14.18.1), S100B (P02638). Source: Catecholase activity associated with copper-S100B (PMID 12693934).
  - forward direction; tissue brain; cofactor Cu2+; rate law Michaelis-Menten; pH 7.2, 20 °C; concentration(unknown compound) 1.04e-05 M, kcat 0.000459 s^-1, kcat/Km(L-Dopa) 2.06 M^-1 s^-1, Km(L-Dopa) 0.000223 M

Reaction: O2 + L-Dopa <-> H2O2 + L-Dopaquinone (SABIO-RK)
MetaNetX Reaction: MNXR133385